MNXR196582: 1-guanidino-1-deoxy-scyllo-inositol dehydrogenase

Reaction: D-1-guanidino-1-deoxy-3-dehydro-scyllo-inositol + a reduced two electron carrier = 1-guanidino-1-deoxy-scyllo-inositol + Acceptor
Not balanced or not checked.
Compounds:
- D-1-guanidino-1-deoxy-3-dehydro-scyllo-inositol (MNXM1371279; metacycM:D-1-GUANIDINO-1-DEOXY-3-DEHYDRO-SCYLLO-I), C7H14N3O5, charge 1, SMILES NC(=[NH2+])N[C@@H]1[C@@H](O)[C@H](O)[C@@H](O)C(=O)[C@H]1O
- a reduced two electron carrier (MNXM36; metacycM:Donor-H2), H4*, charge 0, SMILES [H][*]([H])([H])[H]
- 1-guanidino-1-deoxy-scyllo-inositol (MNXM3422; chebi:58016), C7H16N3O5, charge 1, SMILES NC(=[NH2+])N[C@H]1[C@H](O)[C@@H](O)[C@H](O)[C@@H](O)[C@@H]1O
- Acceptor (MNXM8975; keggC:C00028)

The same reaction in each source database:
- MetaCyc RXN-11097 (1-guanidino-1-deoxy-scyllo-inositol dehydrogenase): 1-guanidino-1-deoxy-scyllo-inositol + an oxidized electron carrier => D-1-guanidino-1-deoxy-3-dehydro-scyllo-inositol + a reduced two electron carrier
